EC 2.4.1.165: N-acetylneuraminylgalactosylglucosyl-glucoside beta-1,4-N-acetylgalactosaminyltransferase

Reaction catalysed:
- an N-acetyl-alpha-neuraminyl-(2->3)-beta-D-galactosyl derivative + UDP-N-acetyl-alpha-D-galactosamine = an N-acetyl-beta-D-galactosaminyl-(1->4)-[N-acetyl-alpha-neuraminyl-(2->3)]-beta-D-galactosyl derivative + UDP + H(+)
Other names: N-acetylneuraminylgalactosylglucosylceramide beta-1,4-N-acetylgalactosaminyltransferase
Comments:
- Requires Mn(2+).
- The enzyme, found in mammals, is only active with substrates containing (2->3) linked sialic acid residues.
- It is active with glycoproteins, but not with gangliosides. The enzyme is involved in synthesis of the blood group antigen Sd(a).
Class: Transferases (EC 2.-.-.-) > Glycosyltransferases (EC 2.4.-.-) > Hexosyltransferases (EC 2.4.1.-)
Rhea reactions: an N-acetyl-alpha-neuraminyl-(2->3)-beta-D-galactosyl derivative + UDP-N-acetyl-alpha-D-galactosamine = an N-acetyl-beta-D-galactosaminyl-(1->4)-[N-acetyl-alpha-neuraminyl-(2->3)]-beta-D-galactosyl derivative + UDP + H(+) (RHEA:81947)
Pathways recorded on its proteins:
- Protein modification; protein glycosylation (1)
- Glycolipid biosynthesis (1)

Swiss-Prot proteins (1 in 1 organisms):
- Homo sapiens (Human): B4GALNT2 (Q8NHY0)
